L-tryptophan biosynthesis in Clostridium novyi (strain NT)

Class: Amino-acid biosynthesis

Sub-pathway: L-tryptophan from chorismate
Step 5 of 5: Tryptophan synthase beta chain, gene trpB (NT01CX_1342), UniProt A0PYH3, EC 4.2.1.20
  (1S,2R)-1-C-(indol-3-yl)glycerol 3-phosphate + L-serine = D-glyceraldehyde 3-phosphate + L-tryptophan + H2O [RHEA:10532]
  Cofactors: pyridoxal 5'-phosphate
  Function: The beta subunit is responsible for the synthesis of L-tryptophan from indole and L-serine.
  Evidence for the pathway: by sequence model
